Bryotoxin A
KEGG compound C08853

## Properties
* Formula: C32H42O12
* Exact mass: 618.2676
* Mol weight: 618.67

## Classification
* Phytochemical compounds > Terpenoids > Steroids > Bufanolide

## Cross-references
* CAS: 101329-50-4
* PubChem: 11046
* ChEBI: 3201
* KNApSAcK: C00003607
* NIKKAJI: J2.767.227B
